Reaction: Galactocerebroside (homo sapiens) (MNXM1103989) + D-Galactose (MNXM1364488) = Digalactosylceramide (MNXM1104229) + H2O (WATER)
Not balanced or not checked.
Compounds:
- Galactocerebroside (homo sapiens) (MNXM1103989; biggM:galside_hs), C25H46NO8*, charge 0, SMILES [*]C(=O)N[C@@H](CO[C@@H]1O[C@H](CO)[C@H](O)[C@H](O)[C@H]1O)[C@H](O)/C=C/CCCCCCCCCCCCC
- D-Galactose (MNXM1364488; biggM:gal), C6H12O6, charge 0, SMILES OC[C@H]1O[C@H](O)[C@H](O)[C@@H](O)[C@H]1O
- Digalactosylceramide (MNXM1104229; biggM:digalside_hs), C31H56NO13*, charge 0, SMILES [*]C(=O)N[C@@H](CO[C@@H]1O[C@H](CO)[C@H](O[C@H]2O[C@H](CO)[C@H](O)[C@H](O)[C@H]2O)[C@H](O)[C@H]1O)[C@H](O)/C=C/CCCCCCCCCCCCC
- H2O (WATER; mnx:WATER), H2O, charge 0, SMILES [H]O[H]

The same reaction in each source database:
- BiGG: D-Galactose + Galactocerebroside (homo sapiens) = Digalactosylceramide + H2O H2O

Names: Galactosidase, alpha

Source identifiers: BiGG GLAl
MetaNetX MNXR100150
